kgtP
Escherichia coli K-12 MG1655, RegulonDB 14.5

Location: 2724448-2725746, reverse strand
Promoter sequences: the transcription start is the capital letter

Genes in order:
1. kgtP (b2587): α-ketoglutarate:H+ symporter

Transcription units:
- kgtP; repressed by ArcA-phosphorylated, GcvB. Weak evidence, PMID 31964733.
